PRMT2IP (chromosome 15 open reading frame 39)
Signalling relations curated in SPIKE. Organism: Homo sapiens.

- Interacts with: RPLP1 (Y2H) [PMID 16169070]